iDPM21RW: Model of Dolosigranulum pigrum 83VPs KB5 (BioModels MODEL2012220003): Tyrosine metabolism - general
Organism: Dolosigranulum pigrum
5 reactions and 3 genes.

- 2,4-Dihydroxyhept-2-enedioate -> Pyruvate + Succinic semialdehyde in the cytosol. 2,4-dihydroxyhept-2-ene-1,7-dioic acid aldolase (EC 4.1.2.-, 4.1.2.52), no gene assigned. Rhea 25791, 25790; KEGG R01647, R01645; MetaNetX MNXR95000.
- H2O + NADP+ + Succinic semialdehyde -> 2 H+ + NADPH + Succinate in the cytosol. Succinate-semialdehyde dehydrogenase (NADP) (EC 1.2.1.79, 1.2.1.16), encoded by WP_143333377.1. Rhea 13214, 13213; KEGG R00714; MetaNetX MNXR104541.
- H+ + NADH + O2 + 4-Hydroxyphenylacetate -> H2O + NAD+ + 3-4-Dihydroxyphenylacetate in the cytosol. 4 hydroxyphenylacetate 3 monooxygenase nadh (EC 1.14.14.9), encoded by WP_111950413.1. Rhea 16682, 16681; KEGG R02698; MetaNetX MNXR95019.
- O2 + 3-4-Dihydroxyphenylacetate -> H+ + 2-Hydroxy-5-carboxymethylmuconate-Semialdehyde in the cytosol. 3 4 dihydroxyphenylacetate 2 3 dioxygenase (EC 1.13.11.15), no gene assigned. Rhea 15635, 15636; KEGG R03303; MetaNetX MNXR94835.
- H2O + NAD+ + 2-Hydroxy-5-carboxymethylmuconate-Semialdehyde -> 2 H+ + NADH + 5-Carboxymethyl-2-hydroxymuconate in the cytosol. 4 carboxy 2 hydroxymuconate 6 semialdehyde dehydrogenase (EC 1.2.1.60, 1.1.1.312), encoded by WP_004634719.1. Rhea 15681, 15682; KEGG R04418; MetaNetX MNXR94997.